Class: enzyme

Ligands:
- example 25 [WO2018228934] (inhibitor, inhibition; pIC50 10.0; human)
- larubrilstat (inhibitor, inhibition; pIC50 8.6; human)
- vanin-1 inhibitor [PMID: 33196323] (inhibitor, inhibition; pIC50 8.5; human; PMID 33196323)
- vanin-1 inhibitor [PMID: 33196323] (inhibitor, inhibition; pIC50 8.8; mouse; PMID 33196323)

Target: vanin 1
Family: Hydrolases & Lipases
Genes: human VNN1; mouse Vnn1; rat Vnn1